# THY1
Organism: Homo sapiens
Protein name: Thy-1 membrane glycoprotein

Ligands in cell-cell communication lists:
ITGB2 (Integrin beta-2): listed by LIANA consensus, LRdb, NicheNet v2, connectomeDB2020; plasma membrane ligand; PMID 18346467, 27765629
FYN (Tyrosine-protein kinase Fyn): listed by CellTalkDB, LRdb; PMID 25416548
ITGAV (Integrin alpha-V): listed by LIANA consensus, connectomeDB2020; plasma membrane ligand; PMID 18346467
ADGRE5 (Adhesion G protein-coupled receptor E5): listed by ConnectomeDB2025; most lists have ligand and receptor the other way round; PMID 22210915
ITGB3 (Integrin beta-3): listed by ConnectomeDB2025; inferred from the human pair; PMID 29212879